Organism: Pyrococcus furiosus (strain ATCC 43587 / DSM 3638 / JCM 8422 / Vc1)

Sub-pathway: UMP from uracil
Step 1 of 1: Uracil phosphoribosyltransferase, gene upp (PF1241), UniProt Q8U1G7, EC 2.4.2.9
  UMP + diphosphate = 5-phospho-alpha-D-ribose 1-diphosphate + uracil [RHEA:13017]
  Cofactors: Mg(2+)
  Regulation: Allosterically activated by GTP.
  Evidence for the pathway: by sequence model

Pathway: UMP biosynthesis via salvage pathway (pyrimidine metabolism) in Pyrococcus furiosus (strain ATCC 43587 / DSM 3638 / JCM 8422 / Vc1).
